Pathway figure: Long non-coding RNAs associated with non-small cell lung cancer
Paper: Long non-coding RNAs associated with non-small cell lung cancer. Yuting Zhan, et al. Oncotarget. 2017 Sep 15;8(40):69174-69184. PMC5620328, F1
Text mining of the figure suggests these Homo sapiens genes: EGF, EGFR, UCA1, MTOR

Caption: UCA1 activated AKT/mTOR pathway and related to non-T790M mutation. LncRNA BC087858 induced non-T790M mutation by activating PI3K/AKT and MEK/ERK pathways.
